Reaction: reduced [NADPH--hemoprotein reductase] + (22S,24R)-22-hydroxy-5alpha-ergostan-3-one + O2 = oxidized [NADPH--hemoprotein reductase] + 3-dehydro-6-deoxoteasterone + H2O
Not balanced or not checked.
Compounds:
- reduced [NADPH--hemoprotein reductase] (MNXM1090405; rheaG:11964)
- (22S,24R)-22-hydroxy-5alpha-ergostan-3-one (MNXM730419; chebi:59411), C28H48O2, charge 0, SMILES CC(C)[C@H](C)C[C@H](O)[C@@H](C)[C@H]1CC[C@H]2[C@@H]3CC[C@H]4CC(=O)CC[C@]4(C)[C@H]3CC[C@]12C
- O2 (MNXM735438; chebi:15379), O2, charge 0, SMILES O=O
- oxidized [NADPH--hemoprotein reductase] (MNXM1090406; rheaG:11965)
- 3-dehydro-6-deoxoteasterone (MNXM732213; chebi:20710), C28H48O3, charge 0, SMILES CC(C)[C@H](C)[C@@H](O)[C@H](O)[C@@H](C)[C@H]1CC[C@H]2[C@@H]3CC[C@H]4CC(=O)CC[C@]4(C)[C@H]3CC[C@]12C
- H2O (WATER; mnx:WATER), H2O, charge 0, SMILES [H]O[H]

The same reaction in each source database:
- Rhea: (22S,24R)-22-hydroxy-5alpha-ergostan-3-one + reduced [NADPH--hemoprotein reductase] + O2 = 3-dehydro-6-deoxoteasterone + oxidized [NADPH--hemoprotein reductase] + H2O + H(+)

Names: 22alpha-hydroxysteroid 23-monooxygenase
EC numbers: 1.14.14.147 (22alpha-hydroxysteroid 23-monooxygenase)
Source identifiers: Rhea 27325
MetaNetX MNXR166497
